Assessing Gene Expression Related to Cisplatin Resistance in Human Oral Squamous Cell Carcinoma Cell Lines
Assessing Gene Expression Related to Cisplatin Resistance in Human Oral Squamous Cell Carcinoma Cell Lines. Hyeong Sim Choi, et al. Pharmaceuticals (Basel). 2022 Jun;15(6):704. PMC9228236, F4

KEGG pathway for 16 genes. (a) Cell adhesion molecules and (b) proteoglycans in cancer pathways for the YD-8 vs. YD-8/CIS and YD-9 vs. YD-9/CIS comparisons. Genes in the color box have significantly different expression. Red indicates upregulated genes, blue indicates downregulated genes, and yellow indicates contra-regulated genes.

Possible Homo sapiens genes, matched automatically to the figure's text: COPD, CNTN2, MPZ, CDH2, CD4, CD44, TAM, NANOG, RHOD, MAFK, DROSHA
